Sarin
organism not stated, Comparative Toxicogenomics Database, MeSH D012524

Sarin results in decreased activity of protein:
- ACHE (PMID 16914529)
- BCHE (PMID 21438612)

Sarin binds to protein:
- ACHE (PMID 23692952)

Interactions in context:
- 2-O-(3-carboxyl-4-iodosobenzyl)-beta-cyclodextrin inhibits the reaction [Sarin results in decreased activity of ACHE protein] (PMID 19800384)
- RS194B inhibits the reaction [Sarin results in decreased activity of ACHE protein modified form] (PMID 22960624)
- RS41A inhibits the reaction [Sarin results in decreased activity of ACHE protein modified form] (PMID 22960624)
- 2-(hydroxyimino)-N,N-dimethyl-N'-propylacetimidamide inhibits the reaction [Sarin results in decreased activity of BCHE protein] (PMID 21438612)
- N'-ethyl-2-(hydroxyimino)-N,N-dimethylacetimidamide inhibits the reaction [Sarin results in decreased activity of BCHE protein] (PMID 21438612)

Effects on cell and tissue processes:
- [Sarin results in increased negative regulation of hydrolase activity] which results in decreased cholinesterase activity (PMID 32209366)
- Sarin results in increased negative regulation of hydrolase activity (PMID 32209366)
